Relations of Homo sapiens ARFGEF1 in PhosphoSitePlus, through Pathway Commons

ARFGEF1 has its phosphorylation controlled by PRKACA [PMID 16467138].